Left side:
- a beta-D-GalNAc-(1->4)-beta-D-GlcNAc-(1->3)-beta-D-Man-(1->4)-beta-D-Glc-(1<->1)-Cer [β-D-GalNAc-(1→4)-β-D-GlcNAc-(1→3)-β-D-Man-(1→4)-β-D-Glc-(1↔1)-Cer]: CHEBI:235469; formula C32H53N3O23R2, charge 0; SMILES *C(=O)N[C@@H](CO[C@@H]1O[C@H](CO)[C@@H](O[C@@H]2O[C@H](CO)[C@@H](O)[C@H](O[C@@H]3O[C@H](CO)[C@@H](O[C@@H]4O[C@H](CO)[C@H](O)[C@H](O)[C@H]4NC(C)=O)[C@H](O)[C@H]3NC(C)=O)[C@@H]2O)[C@H](O)[C@H]1O)[C@@H](*)O
- UDP-N-acetyl-alpha-D-galactosamine [UDP-N-acetyl-α-D-galactosamine(2−)]: CHEBI:67138; formula C17H25N3O17P2, charge -2; SMILES CC(=O)N[C@H]1[C@@H](OP(=O)([O-])OP(=O)([O-])OC[C@H]2O[C@@H](n3ccc(=O)[nH]c3=O)[C@H](O)[C@@H]2O)O[C@H](CO)[C@H](O)[C@@H]1O
Right side:
- an alpha-D-GalNAc-(1->4)-beta-D-GalNAc-(1->4)-beta-D-GlcNAc-(1->3)-beta-D-Man-(1->4)-beta-D-Glc-(1<->1)-Cer [α-D-GalNAc-(1→4)-β-D-GalNAc-(1→4)-β-D-GlcNAc-(1→3)-β-D-Man-(1→4)-β-D-Glc-(1↔1)-Cer]: CHEBI:235470; formula C40H66N4O28R2, charge 0; SMILES *C(=O)N[C@@H](CO[C@@H]1O[C@H](CO)[C@@H](O[C@@H]2O[C@H](CO)[C@@H](O)[C@H](O[C@@H]3O[C@H](CO)[C@@H](O[C@@H]4O[C@H](CO)[C@H](O[C@H]5O[C@H](CO)[C@H](O)[C@H](O)[C@H]5NC(C)=O)[C@H](O)[C@H]4NC(C)=O)[C@H](O)[C@H]3NC(C)=O)[C@@H]2O)[C@H](O)[C@H]1O)[C@@H](*)O
- UDP [UDP(3−)]: CHEBI:58223; formula C9H11N2O12P2, charge -3; SMILES O=c1ccn([C@@H]2O[C@H](COP(=O)([O-])OP(=O)([O-])[O-])[C@@H](O)[C@H]2O)c(=O)[nH]1
- H(+) [hydron]: CHEBI:15378; formula H, charge 1; SMILES [H+]
Reaction SMILES (left to right): *C(=O)N[C@@H](CO[C@@H]1O[C@H](CO)[C@@H](O[C@@H]2O[C@H](CO)[C@@H](O)[C@H](O[C@@H]3O[C@H](CO)[C@@H](O[C@@H]4O[C@H](CO)[C@H](O)[C@H](O)[C@H]4NC(C)=O)[C@H](O)[C@H]3NC(C)=O)[C@@H]2O)[C@H](O)[C@H]1O)[C@@H](*)O.CC(=O)N[C@H]1[C@@H](OP(=O)([O-])OP(=O)([O-])OC[C@H]2O[C@@H](N3C=CC(=O)NC3=O)[C@H](O)[C@@H]2O)O[C@H](CO)[C@H](O)[C@@H]1O>>*C(=O)N[C@@H](CO[C@@H]1O[C@H](CO)[C@@H](O[C@@H]2O[C@H](CO)[C@@H](O)[C@H](O[C@@H]3O[C@H](CO)[C@@H](O[C@@H]4O[C@H](CO)[C@H](O[C@H]5O[C@H](CO)[C@H](O)[C@H](O)[C@H]5NC(C)=O)[C@H](O)[C@H]4NC(C)=O)[C@H](O)[C@H]3NC(C)=O)[C@@H]2O)[C@H](O)[C@H]1O)[C@@H](*)O.O=C1C=CN([C@@H]2O[C@H](COP(=O)([O-])OP(=O)([O-])[O-])[C@@H](O)[C@H]2O)C(=O)N1.[H+]
Status: approved, chemically balanced.

Enzymes curated in Swiss-Prot (2 proteins, 1 organisms):
- Drosophila melanogaster (Fruit fly): alpha4GT2, Alpha1,4-N-acetylgalactosaminyltransferase 2 (Q9VBL5; physiological direction left-to-right; experimental; PMID:17498683); alpha4GT1, Alpha1,4-N-acetylgalactosaminyltransferase 1 (Q9VQK4; physiological direction left-to-right; experimental; PMID:15130086, PMID:17498683)

Literature: PMID:15130086, PMID:17498683

These participants make up RHEA:86255: a beta-D-GalNAc-(1->4)-beta-D-GlcNAc-(1->3)-beta-D-Man-(1->4)-beta-D-Glc-(1<->1)-Cer + UDP-N-acetyl-alpha-D-galactosamine = an alpha-D-GalNAc-(1->4)-beta-D-GalNAc-(1->4)-beta-D-GlcNAc-(1->3)-beta-D-Man-(1->4)-beta-D-Glc-(1<->1)-Cer + UDP + H(+)
Gene Ontology function: GO:0035248 alpha-1,4-N-acetylgalactosaminyltransferase activity
Specific form of: an N-acetyl-beta-D-galactosaminyl derivative + UDP-N-acetyl-alpha-D-galactosamine = an N-acetyl-alpha-D-galactosaminyl-(1->4)-N-acetyl-beta-D-galactosaminyl derivative + UDP + H(+) (RHEA:86251)
